Subunit: RPLP0
Organism: Homo sapiens

Complexes listed under this subunit:
- HT_DM_Cluster21: PXDNL, PIK3C2A, PIK3C2B, SPTBN2, PIK3C2G, SPTA1, RPLP0, BCHE, SPTB, ANK1, NUCLEOLIN, ACHE, CAD, CPS1, SPTBN1, ANK2, ANK3, SPTAN1, ATAD3C, ATAD3B, CARM1, SHKBP1, PXDN, SPTBN4, SPTBN5, ATAD3A, PEF1, KCTD3 [Compleat; PMID 22036573]